Selenium Compounds
Rattus norvegicus, Comparative Toxicogenomics Database, MeSH D018036

Selenium Compounds results in increased expression of mRNA:
- Gsta2, Gsta3, Gsta5, Gstp1 (PMID 12034368)
